Caption: Schematic diagram summarizing the role of CT on ovarian cancer progression. CT inhibits ovarian tumor growth and metastasis via degradation of c-Myc by disrupting its stability and attenuating the FAK signaling pathway.
Paper: Cryptotanshinone inhibits ovarian tumor growth and metastasis by degrading c-Myc and attenuating the FAK signaling pathway. Huijun Guo, et al. Front Cell Dev Biol. 2022;10:959518. PMC9554091, F9
Pathway figure: Cryptotanshinone inhibits ovarian tumor growth and metastasis by degrading c-Myc and attenuating the FAK signaling pathway
